An enzyme

[Reaction]
* acetyl-CoA + H2O + 3-phosphonopyruvate = (R)-2-(phosphonomethyl)malate + CoA

[Reactions in KEGG]
* Acetyl-CoA + H2O + 3-Phosphonopyruvate <=> (R)-2-(Phosphonomethyl)malate + CoA (R11708)

[Substrates]
* acetyl-CoA; H2O; 3-phosphonopyruvate

[Products]
* (R)-2-(phosphonomethyl)malate; CoA

[Pathways]
* Phosphonate and phosphinate metabolism (map00440)

The enzyme described above: 2-phosphonomethylmalate synthase
EC 2.3.3.19
Class: Transferases > Acyltransferases > Acyl groups converted into alkyl groups on transfer
Systematic name: acetyl-CoA:3-phosphonopyruvate C-acetyltransferase
Also called: 2-phosphinomethylmalic acid synthase; PMM synthase

[Comment]
* The enzyme, isolated from several Streptomyces species, participate in the biosynthesis of certain phosphonate antibiotics. The enzyme is analogous to EC 2.3.3.1 (Si)-citrate synthase.

[Orthologs]
* 2-phosphonomethylmalate synthase (frbC, K21934)

[History]
* EC 2.3.3.19 created 2017

[References]
* Shimotohno K et al. Studies on the biosynthesis of bialaphos (SE-1293). 7. The absolute configuration of 2-phosphinomethylmalic acid, a biosynthetic intermediate of bialaphos. J Antibiot (Tokyo) 39:1356-9 (1986) PMID:3781934
* Shimotohno KW et al. Studies on the biosynthesis of bialaphos (SF-1293). 8. Purification and characterization of 2-phosphinomethylmalic acid synthase from Streptomyces hygroscopicus SF-1293. J Antibiot (Tokyo) 41:1057-65 (1988) PMID:3170341
* Eliot AC et al. Cloning, expression, and biochemical characterization of Streptomyces rubellomurinus genes required for biosynthesis of antimalarial compound FR900098. Chem Biol 15:765-70 (2008) PMID:18721747
